Expression and functions of adenylyl cyclases in the CNS
Expression and functions of adenylyl cyclases in the CNS. Karan Devasani, et al. Fluids Barriers CNS. 2022;19:23. PMC8935726, F2

Schematic illustration of GPCR-ADCY signaling pathways. Upon ligand binding to the GPCR, GDP on Gα subunit is replaced with GTP, triggering the dissociation of Gβγ from Gα. The dissociated Gα and Gβγ subunits interact with different effectors and signaling molecules. Gαs directly activates ADCY activity, converting ATP to cAMP, which activates PKA and EPAC. Gαi/o directly activates or inhibits ADCY activity depending on ADCY isoforms. In addition, Gαi/o can inhibit the stimulation of Gαs and Ca2+; and activate MAPK pathway and PLC. Gαq/11 indirectly participates in the regulation of ADCY via Ca2+ and PKC, which are generated via PLC-DAG/IP3 signaling pathway. PKC and Ca2+ can either activate or inhibit ADCY activity in an isoform-specific manner. Gα12/13 activates GEFs-RhoA signaling and does not seem to regulate ADCY activity. Gβγ activates or inhibits ADCY activity depending on its Gα partner and ADCY isoforms. Created with BioRender.com

Candidate Mus musculus genes, from OCR of the figure and alias matching: Rhoa, Rho, ao, ras
